Melatonin
Danio rerio, Comparative Toxicogenomics Database, MeSH D008550

Melatonin results in increased expression of mRNA:
- esr1, gnrh3, kiss1, kiss2, lhb, lhcgr, paqr7b, paqr8 (PMID 21647435)

Melatonin results in decreased expression of mRNA:
- bmp15, tgfb1a (PMID 21647435)

Melatonin affects the expression of mRNA:
- paqr7b, paqr8 (PMID 21647435)

Melatonin results in increased expression of protein:
- esr1 (PMID 21647435)

Interactions in context:
- [Melatonin co-treated with tanshinone II A sodium sulfonate] inhibits the reaction [decamethrin results in decreased expression of AANAT2 mRNA] (PMID 31765895)
- Melatonin inhibits the reaction [decamethrin results in decreased expression of AANAT2 mRNA] (PMID 31765895)
- Melatonin inhibits the reaction [fluorene-9-bisphenol results in increased expression of AANAT2 mRNA] (PMID 30269372)
- Melatonin inhibits the reaction [Triclosan results in decreased activity of ACHE protein] (PMID 34942273)
- Melatonin affects the reaction [Cocaine affects the expression of BMAL1A mRNA] (PMID 17622340)
- Melatonin inhibits the reaction [fluorene-9-bisphenol results in decreased expression of EGR2B mRNA] (PMID 30269372)
- [Melatonin co-treated with tanshinone II A sodium sulfonate] inhibits the reaction [decamethrin results in decreased expression of GATA4 mRNA] (PMID 31765895)
- Melatonin inhibits the reaction [decamethrin results in decreased expression of GATA4 mRNA] (PMID 31765895)
- Melatonin affects the reaction [Cocaine affects the expression of GH1 mRNA] (PMID 17622340)
- [Melatonin co-treated with tanshinone II A sodium sulfonate] inhibits the reaction [decamethrin results in decreased expression of HCRT mRNA] (PMID 31765895)
- Melatonin inhibits the reaction [decamethrin results in decreased expression of HCRT mRNA] (PMID 31765895)
- Melatonin inhibits the reaction [fluorene-9-bisphenol results in increased expression of HCRT mRNA] (PMID 30269372)
- Melatonin affects the reaction [fluorene-9-bisphenol affects the expression of HCRTR2 mRNA] (PMID 30269372)
- [Melatonin co-treated with tanshinone II A sodium sulfonate] inhibits the reaction [decamethrin results in decreased expression of HCRTR2 mRNA] (PMID 31765895)
- Melatonin inhibits the reaction [decamethrin results in decreased expression of HCRTR2 mRNA] (PMID 31765895)
- [Melatonin co-treated with tanshinone II A sodium sulfonate] inhibits the reaction [decamethrin results in decreased expression of KDR mRNA] (PMID 31765895)
- Melatonin inhibits the reaction [decamethrin results in decreased expression of KDR mRNA] (PMID 31765895)
- Melatonin affects the reaction [Cocaine affects the expression of MTNR1AA mRNA] (PMID 17622340)
- [Melatonin co-treated with tanshinone II A sodium sulfonate] inhibits the reaction [decamethrin results in decreased expression of MYL7 mRNA] (PMID 31765895)
- Melatonin inhibits the reaction [decamethrin results in decreased expression of MYL7 mRNA] (PMID 31765895)
- Melatonin inhibits the reaction [fluorene-9-bisphenol results in decreased expression of MYL7 mRNA] (PMID 30269372)
- [Melatonin co-treated with tanshinone II A sodium sulfonate] inhibits the reaction [decamethrin results in decreased expression of NKX2.5 mRNA] (PMID 31765895)
- Melatonin inhibits the reaction [decamethrin results in decreased expression of NKX2.5 mRNA] (PMID 31765895)
- 17 alpha,20 beta-dihydroxypregn-4-en-3-one promotes the reaction [Melatonin results in increased expression of PAQR7B mRNA] (PMID 21647435)
- 17 alpha,20 beta-dihydroxypregn-4-en-3-one promotes the reaction [Melatonin results in increased expression of PAQR8 mRNA] (PMID 21647435)
- Melatonin affects the reaction [Cocaine affects the expression of PER3 mRNA] (PMID 17622340)
- [Melatonin co-treated with tanshinone II A sodium sulfonate] inhibits the reaction [decamethrin results in decreased expression of SHHA mRNA] (PMID 31765895)
- Melatonin inhibits the reaction [decamethrin results in decreased expression of SHHA mRNA] (PMID 31765895)
- Melatonin inhibits the reaction [fluorene-9-bisphenol results in decreased expression of SHHA mRNA] (PMID 30269372)
- Melatonin affects the reaction [Cocaine affects the expression of SLC6A3 mRNA] (PMID 17622340)
- Melatonin inhibits the reaction [fluorene-9-bisphenol results in decreased expression of TBXTA mRNA] (PMID 30269372)
- TPH2 protein affects the chemical synthesis of Melatonin (PMID 15281067)

Effects on cell and tissue processes:
- Melatonin inhibits the reaction [fluorene-9-bisphenol results in decreased axon extension], in Embryo, Nonmammalian, Motor Neurons, Axons (PMID 30269372)
- Melatonin affects the reaction [[fluorene-9-bisphenol affects developmental process] which affects chorion development], in Embryo, Nonmammalian (PMID 30269372)
- Melatonin inhibits the reaction [fluorene-9-bisphenol affects circadian sleep/wake cycle, sleep], in Embryo, Nonmammalian (PMID 30269372)
- Melatonin inhibits the reaction [decamethrin affects circadian sleep/wake cycle, wakefulness], in Embryo, Nonmammalian (PMID 31765895)
- [Melatonin co-treated with tanshinone II A sodium sulfonate] inhibits the reaction [decamethrin affects circulatory system development], in Embryo, Nonmammalian, Cardiovascular System (PMID 31765895)
- Melatonin inhibits the reaction [decamethrin affects circulatory system development], in Embryo, Nonmammalian, Cardiovascular System (PMID 31765895)
- Melatonin inhibits the reaction [Triclosan results in increased detection of oxidative stress], in Brain (PMID 34942273)
- Melatonin affects the reaction [[fluorene-9-bisphenol affects developmental process] which affects epiboly], in Embryo, Nonmammalian (PMID 30269372)
- Melatonin inhibits the reaction [fluorene-9-bisphenol affects developmental process], in Embryo, Nonmammalian (PMID 30269372)
- Melatonin inhibits the reaction [[fluorene-9-bisphenol affects developmental process] which affects eye development], in Embryo, Nonmammalian, Eye (PMID 30269372)
- Melatonin inhibits the reaction [[fluorene-9-bisphenol affects developmental process] which affects head development], in Embryo, Nonmammalian, Head (PMID 30269372)
- Melatonin inhibits the reaction [fluorene-9-bisphenol affects epiboly], in Embryo, Nonmammalian (PMID 30269372)
- Melatonin inhibits the reaction [fluorene-9-bisphenol affects eye development], in Embryo, Nonmammalian, Eye (PMID 30269372)
- Melatonin inhibits the reaction [fluorene-9-bisphenol affects head development], in Embryo, Nonmammalian, Head (PMID 30269372)
- [Melatonin co-treated with tanshinone II A sodium sulfonate] inhibits the reaction [decamethrin affects heart development], in Embryo, Nonmammalian, Heart (PMID 31765895)
- [fluorene-9-bisphenol affects melatonin metabolic process] which results in increased abundance of Melatonin, in Embryo, Nonmammalian (PMID 30269372)
- Melatonin promotes the reaction [[fluorene-9-bisphenol affects melatonin metabolic process] which results in increased abundance of Melatonin], in Embryo, Nonmammalian (PMID 30269372)
- Melatonin inhibits the reaction [Doxorubicin affects regulation of heart rate], in Heart (PMID 35093381)
- Melatonin inhibits the reaction [fluorene-9-bisphenol affects sleep], in Embryo, Nonmammalian (PMID 30269372)
